Ortholog: Kdo2-lipid A phosphotransferase
KEGG ortholog K19803
Symbol: lpxT
EC: 2.7.4.29

[Reactions catalysed]
* di-trans,poly-cis-Undecaprenyl diphosphate + KDO2-lipid A <=> di-trans,poly-cis-Undecaprenyl phosphate + KDO2-lipid A 1-diphosphate (R11186)

[Pathways]
* Lipopolysaccharide biosynthesis (map00540)

[Functional classification]
* KEGG Orthology (KO) > Brite Hierarchies > Protein families: metabolism > Lipopolysaccharide biosynthesis proteins
* Enzymes > 2. Transferases > 2.7  Transferring phosphorus-containing groups > 2.7.4  Phosphotransferases with a phosphate group as acceptor > 2.7.4.29  Kdo2-lipid A phosphotransferase
* Lipopolysaccharide biosynthesis proteins > Lipid A

[Genes in model organisms]
* Escherichia coli K-12 MG1655: lpxT
* Pseudomonas aeruginosa PAO1: PA5194

[Cross-references]
* RN: R11186
* COG: COG0671

[References]
* Touze T et al. Periplasmic phosphorylation of lipid A is linked to the synthesis of undecaprenyl phosphate. Mol Microbiol 67:264-77 (2008) doi:10.1111/j.1365-2958.2007.06044.x
